Organism: Homo sapiens
Source: UniProt tissue, tissue

Members (2):
1. NR1D1, NR1D2

Category: Suprachiasmatic nucleus (SCN) of the hypothalamus